Participants:
- 5-dehydroepisterol [ergosta-5,7,24(28)-trien-3β-ol]: CHEBI:52972; formula C28H44O, charge 0; SMILES C=C(CC[C@@H](C)[C@H]1CC[C@H]2C3=CC=C4C[C@@H](O)CC[C@]4(C)[C@H]3CC[C@]12C)C(C)C
- NADPH [NADPH(4−)]: CHEBI:57783; formula C21H26N7O17P3, charge -4; SMILES NC(=O)C1=CN([C@@H]2O[C@H](COP(=O)([O-])OP(=O)([O-])OC[C@H]3O[C@@H](n4cnc5c(N)ncnc54)[C@H](OP(=O)([O-])[O-])[C@@H]3O)[C@@H](O)[C@H]2O)C=CC1
- H(+) [hydron]: CHEBI:15378; formula H, charge 1; SMILES [H+]
- 24-methylenecholesterol: CHEBI:19812; formula C28H46O, charge 0; SMILES C=C(CC[C@@H](C)[C@H]1CC[C@H]2[C@@H]3CC=C4C[C@@H](O)CC[C@]4(C)[C@H]3CC[C@]12C)C(C)C
- NADP(+) [NADP(3−)]: CHEBI:58349; formula C21H25N7O17P3, charge -3; SMILES NC(=O)c1ccc[n+]([C@@H]2O[C@H](COP(=O)([O-])OP(=O)([O-])OC[C@H]3O[C@@H](n4cnc5c(N)ncnc54)[C@H](OP(=O)([O-])[O-])[C@@H]3O)[C@@H](O)[C@H]2O)c1
Status: approved, chemically balanced.

Literature: PMID:10758495, PMID:8631902

These participants make up RHEA:87239: 5-dehydroepisterol + NADPH + H(+) = 24-methylenecholesterol + NADP(+)
Cross-references: MetaCyc RXN-707; KEGG R07492
